Organism: Escherichia coli str. K-12 substr. MG1655
Source: Abasy Atlas (part 1 of 3)

Activated targets (1694):
- xapA (b2407), xanthosine phosphorylase: strong evidence
- xapB (b2406), xanthosine:H+ symporter XapB: strong evidence
- xapR (b2405), XapR transcriptional activator: strong evidence
- xseA (b2509), exonuclease VII, large subunit: strong evidence
- speD (b0120), adenosylmethionine decarboxylase, proenzyme: strong evidence
- speE (b0121), SpeE: strong evidence
- speB (b2937), SpeB: weak evidence
- speA (b2938), SpeA: weak evidence
- frdA (b4154), fumarate reductase flavoprotein: strong evidence
- frdB (b4153), fumarate reductase iron-sulfur protein: strong evidence
- frdC (b4152), fumarate reductase membrane protein: strong evidence
- frdD (b4151), fumarate reductase membrane protein: strong evidence
- hchA (b1967), glyoxalase III, Hsp31 molecular chaperone: strong evidence
- pgpB (b1278), phosphatidylglycerophosphatase/diacylglycerol pyrophosphate phosphatase/undecaprenyl pyrophosphate phosphatase: strong evidence
- pgpA (b0418), phosphatidylglycerophosphatase A: strong evidence
- kbaY (b3137), KbaY: strong evidence
- kbaZ (b3132), putative tagatose-1,6-bisphosphate aldolase 1 chaperone: strong evidence
- cmk (b0910), cytidylate kinase: strong evidence
- upp (b2498), Upp: strong evidence
- bluF (b1163), blue light-responsive regulator of BluR: strong evidence
- bluR (b1162), BluR DNA-binding transcriptional repressor: strong evidence
- xseB (b0422), exonuclease VII, small subunit: weak evidence
- entA (b0596), EntA: strong evidence
- entC (b0593), isochorismate synthase 1: strong evidence
- entB (b0595), EntB monomer: strong evidence
- entE (b0594), EntE: strong evidence
- entD (b0583), phosphopantetheinyl transferase/phosphopantetheinyl transferase: strong evidence
- entF (b0586), apo-serine activating enzyme: strong evidence
- entH (b0597), proofreading thioesterase in enterobactin biosynthesis: strong evidence
- yacC (b0122), predicted protein: strong evidence
- entS (b0591), enterobactin efflux transporter EntS: strong evidence
- fecI (b4293), RNA polymerase, sigma 19 factor: strong evidence
- rcsA (b1951), positive DNA-binding transcriptional regulator of capsular polysaccharide synthesis, activates its own expression: strong evidence
- rcsB (b2217), RcsB: strong evidence
- rcsD (b2216), RcsD phosphotransferase: strong evidence
- lacA (b0342), galactoside O-acetyltransferase monomer: strong evidence
- uspA (b3495), universal stress global stress response regulator: strong evidence
- gltX (b2400), glutamyl-tRNA synthetase: strong evidence
- glk (b2388), glucokinase/glucokinase: strong evidence
- grcA (b2579), stress-induced alternate pyruvate formate-lyase subunit: strong evidence
- gltI (b0655), glutamate / aspartate ABC transporter - periplasmic binding protein: weak evidence
- gpsA (b3608), glycerol-3-phosphate dehydrogenase: strong evidence
- gltK (b0653), glutamate / aspartate ABC transporter - membrane subunit: weak evidence
- gltJ (b0654), glutamate / aspartate ABC transporter - membrane subunit: weak evidence
- gltL (b0652), glutamate / aspartate ABC transporter - ATP binding subunit: weak evidence
- gltA (b0720), citrate synthase monomer: strong evidence
- cspD (b0880), DNA replication inhibitor: strong evidence
- cspE (b0623), transcription antiterminator and regulator of RNA stability: strong evidence
- cspB (b1557), Qin prophage; cold shock protein; predicted DNA-binding transcriptional regulator: strong evidence
- gltD (b3213), glutamate synthase, small subunit: strong evidence
- gltF (b3214), periplasmic protein: strong evidence
- b4134, tRNA-Phe: weak evidence
- sgbH (b3581), 3-keto-L-gulonate 6-phosphate decarboxylase: strong evidence
- glgA (b3429), glycogen synthase: strong evidence
- sgbE (b3583), L-ribulose-5-phosphate 4-epimerase: strong evidence
- sgbU (b3582), predicted L-xylulose 5-phosphate 3-epimerase: strong evidence
- ymiA (b4522), small predicted membrane protein: strong evidence
- fbaA (b2925), fructose bisphosphate aldolase monomer: strong evidence
- b0673, tRNA-Met: weak evidence
- b4007, 16S ribosomal RNA: weak evidence
- ddlB (b0092), D-alanine-D-alanine ligase B: strong evidence
- b4008, tRNA-Glu: weak evidence
- era (b2566), GTP-binding protein: strong evidence
- mnmG (b3741), protein involved in modification of U34 in tRNA: strong evidence
- gatY (b2096), GatY: strong evidence
- gatZ (b2095), putative tagatose-1,6-bisphosphate aldolase 2 chaperone: strong evidence
- glgX (b3431), glycogen phosphorylase-limit dextrin α-1,6-glucohydrolase: strong evidence
- gatD (b2091), galactitol-1-phosphate dehydrogenase: strong evidence
- gatA (b2094), galactitol PTS permease - GatA subunit: strong evidence
- gatB (b2093), galactitol PTS permease - GatB subunit: strong evidence
- gatC (b2092), galactitol PTS permease - GatC subunit: strong evidence
- eno (b2779), Eno: strong evidence
- amiA (b2435), N-acetylmuramoyl-L-alanine amidase 1: strong evidence
- amiB (b4169), N-acetylmuramoyl-L-alanine amidase 2: strong evidence
- kdpA (b0698), K+ transporting ATPase - K+ channel forming subunit: strong evidence
- kdpC (b0696), K+ transporting ATPase - KdpC subunit: strong evidence
- kdpB (b0697), K+ transporting ATPase - ATP binding subunit: strong evidence
- kdpF (b4513), K+ transporting ATPase - KdpF subunit: strong evidence
- yhiD (b3508), predicted Mg(2+) transport ATPase: strong evidence
- argC (b3958), N-acetylglutamylphosphate reductase: strong evidence
- hslJ (b1379), heat shock protein HslJ: strong evidence
- yjeF (b4167), NAD(P)HX epimerase / NAD(P)HX dehydratase: strong evidence
- adiA (b4117), Adi: strong evidence
- arcA (b4401), ArcA transcriptional dual regulator: strong evidence
- b3851, 16S ribosomal RNA: strong evidence
- fadR (b1187), FadR DNA-binding transcriptional dual regulator: strong evidence
- fadB (b3846), dodecenoyl-CoA δ-isomerase, enoyl-CoA hydratase, 3-hydroxybutyryl-CoA epimerase, 3-hydroxyacyl-CoA dehydrogenase: strong evidence
- fadA (b3845), 3-ketoacyl-CoA thiolase: strong evidence
- fadD (b1805), FadD: strong evidence
- creA (b4397), conserved protein: weak evidence
- fadI (b2342), FadI monomer: weak evidence
- creC (b4399), CreC: weak evidence
- creD (b4400), predicted inner membrane protein: weak evidence
- inaA (b2237), pH-inducible protein involved in stress response: weak evidence
- fis (b3261), Fis: strong evidence
- ompR (b3405), OmpR: strong evidence
- fiu (b0805), putative outer membrane receptor for iron transport: weak evidence
- rirA, ncRNA: strong evidence
- ompX (b0814), outer membrane protein X: strong evidence
- ompF (b0929), OmpF: strong evidence
- ompA (b0957), outer membrane protein A: strong evidence
- ompC (b2215), OmpC: strong evidence
- ompN (b1377), outer membrane pore protein N, non-specific: weak evidence
- decR, DNA-binding transcriptional activator DecR: weak evidence
- srlB (b2704), sorbitol PTS permease - SrlB subunit: strong evidence
- srlA (b2702), sorbitol PTS permease - SrlA subunit: strong evidence
- srlE (b2703), sorbitol PTS permease - SrlE subunit: strong evidence
- srlD (b2705), SrlD: strong evidence
- gcvP (b2903), glycine decarboxylase: strong evidence
- gcvR (b2479), GcvR predicted transcriptional regulator: strong evidence
- gcvT (b2905), aminomethyltransferase: strong evidence
- hemH (b0475), ferrochelatase: strong evidence
- gcvH (b2904), glycine cleavage system H protein: strong evidence
- srlR (b2707), GutR DNA-binding transcriptional repressor: strong evidence
- tnaB (b3709), tryptophan:H+ symporter TnaB: strong evidence
- gcvA (b2808), GcvA DNA-binding transcriptional dual regulator: strong evidence
- b2189, tRNA-Pro: weak evidence
- ftsA (b0094), essential cell division protein FtsA: strong evidence
- ftsL (b0083), essential cell division protein FtsL: strong evidence
- ftsK (b0890), essential cell division protein FtsK: strong evidence
- ftsI (b0084), essential cell division protein FtsI; penicillin-binding protein 3: strong evidence
- safA (b1500), two-component system connector protein: strong evidence
- ftsW (b0089), essential cell division protein FtsW; lipid II flippase: strong evidence
- ftsQ (b0093), essential cell division protein FtsQ: strong evidence
- ftsZ (b0095), essential cell division protein FtsZ: strong evidence
- flhD (b1892), FlhD: strong evidence
- mdh (b3236), malate dehydrogenase: strong evidence
- b3969, tRNA-Glu: strong evidence
- b3968, 16S ribosomal RNA: strong evidence
- fepC (b0588), ferric enterobactin ABC transporter - ATP binding subunit: strong evidence
- fepB (b0592), ferric enterobactin ABC transporter - periplasmic binding protein: strong evidence
- fepA (b0584), ferric enterobactin / colicin B / colicin D outer membrane porin FepA: strong evidence
- fepG (b0589), ferric enterobactin ABC transporter - membrane subunit: strong evidence
- fepE (b0587), ferric enterobactin (enterochelin) transport: strong evidence
- fepD (b0590), ferric enterobactin ABC transporter - membrane subunit: strong evidence
- aidB (b4187), AidB: strong evidence
- csqR, DNA-binding transcriptional dual regulator CsqR: strong evidence
- sfsA (b0146), predicted DNA-binding transcriptional regulator of maltose metabolism: weak evidence
- gor (b3500), glutathione reductase (NADPH): weak evidence
- prfA (b1211), peptide chain release factor RF1: strong evidence
- prfC (b4375), peptide chain release factor RF3: strong evidence
- dcuD (b3227), YhcL DcuC transporter: weak evidence
- cynR (b0338), CynR DNA-binding transcriptional repressor: strong evidence
- dcuA (b4138), dicarboxylate transporter DcuA: strong evidence
- dcuB (b4123), dicarboxylate transporter DcuB: strong evidence
- degS (b3235), DegS serine endoprotease: strong evidence
- sodB (b1656), SodB: strong evidence
- sodA (b3908), SodA: strong evidence
- dcuR (b4124), DcuR transcriptional activator: strong evidence
- dcuS (b4125), DcuS sensory histidine kinase: strong evidence
- oxyR (b3961), OxyR DNA-binding transcriptional dual regulator: strong evidence
- fixX (b0044), putative ferredoxin possibly involved in anaerobic carnitine metabolism: strong evidence
- umuD (b1183), SOS mutagenesis; error-prone repair; processed to UmuD'; forms complex with UmuC: strong evidence
- umuC (b1184), SOS mutagenesis and repair: strong evidence
- ybbY (b0513), predicted uracil/xanthine transporter: weak evidence
- ybbW (b0511), YbbW NCS1 Transporter: weak evidence
- fixC (b0043), flavoprotein (electron transport), possibly involved in anaerobic carnitine metabolism: strong evidence
- fixB (b0042), predicted electron transfer flavoprotein, NAD/FAD-binding domain and ETFP adenine nucleotide-binding domain-like: strong evidence
- fixA (b0041), predicted elecron transfer flavoprotein subunit, ETFP adenine nucleotide-binding domain: strong evidence
- glyS (b3559), glycyl-tRNA synthetase, β subunit: strong evidence
- glyQ (b3560), glycyl-tRNA synthetase, α subunit: strong evidence
- glyX, tRNAglyX: weak evidence
- glyA (b2551), serine hydroxymethyltransferase: strong evidence
- pflA (b0902), pyruvate formate-lyase activating enzyme: strong evidence
- exbB (b3006), TonB energy transducing system - ExbB subunit: weak evidence
- exbD (b3005), tonB energy transducing system - ExbD subunit: weak evidence
- ynfH (b1590), oxidoreductase, predicted membrane anchor subunit: strong evidence
- ynfG (b1589), oxidoreductase, predicted Fe-S subunit: strong evidence
- ynfF (b1588), oxidoreductase subunit: strong evidence
- ynfE (b1587), oxidoreductase subunit: strong evidence
- tcyJ, cystine ABC transporter periplasmic binding protein: strong evidence
- idlP, iraD leader peptide: strong evidence
- qseC (b3026), QseC sensory histidine kinase: strong evidence
- qseB (b3025), QseB transcriptional activator: strong evidence
- treC (b4239), trehalose-6-phosphate hydrolase: strong evidence
- treB (b4240), trehalose PTS permease - TreB subunit: strong evidence
- msrB (b1778), methionine sulfoxide reductase B: strong evidence
- treR (b4241), TreR transcriptional repressor: strong evidence
- mlrA (b2127), MlrA DNA binding transcriptional activator: strong evidence
- ydfE (b1577), Qin prophage; predicted protein: weak evidence
- ydfD (b1576), Qin prophage; predicted protein: weak evidence
- ydfA (b1571), Qin prophage; predicted protein: strong evidence
- ydfC (b1573), Qin prophage; predicted protein: strong evidence
- ydfB (b1572), Qin prophage; small protein: strong evidence
- ydfN (b1547), Qin prophage; predicted side tail fibre assembly protein: weak evidence
- ydfW (b1567), Qin prophage; predicted protein: strong evidence
- ydfX (b1568), Qin prophage; predicted protein: strong evidence
- obgE (b3183), GTPase involved in chromosome partitioning and ribosome assembly: strong evidence
- pdhR (b0113), PdhR DNA-binding transcriptional dual regulator: strong evidence
- pqiB (b0951), paraquat-inducible protein B: strong evidence
- pqiA (b0950), paraquat-inducible protein A: strong evidence
- b4010, 5S ribosomal RNA: weak evidence
- b0536, tRNA-Arg: weak evidence
- adhE (b1241), AdhE: strong evidence
- yhhY (b3441), predicted acetyltransferase: weak evidence
- yfdE (b2371), acetyl-CoA:oxalate CoA-transferase: strong evidence
- yfdX (b2375), predicted protein: strong evidence
- uxaA (b3091), D-altronate dehydratase: weak evidence
- fecR (b4292), regulator for fec operon, periplasmic: strong evidence
- yfdV (b2372), YfdV AEC Transporter: strong evidence
- uxaB (b1521), altronate oxidoreductase: strong evidence
- uxaC (b3092), D-glucuronate isomerase/D-galacturonate isomerase: weak evidence
- gloA (b1651), glyoxalase I: strong evidence
- nei (b0714), endonuclease VIII: strong evidence
- yafQ (b0225), toxin of the YafQ-DinJ toxin-antitoxin system: weak evidence
- flgM (b1071), anti-sigma factor for FliA (σ28): weak evidence
- lpd (b0116), E3 monomer: strong evidence
- sroD, SroD: strong evidence
- acnB (b0118), bifunctional aconitate hydratase 2 and 2-methylisocitrate dehydratase: strong evidence
- sroC, SroC: weak evidence
- sroA, SroA: weak evidence
- pka (b2584), peptidyl-lysine acetyltransferase: strong evidence
- menA (b3930), 1,4-dihydroxy-2-naphthoate octaprenyltransferase: strong evidence
- aldA (b1415), AldA: strong evidence
- xylE (b4031), xylose:H+ symporter: weak evidence
- priB (b4201), PriB: strong evidence
- wzb (b2061), protein-tyrosine phosphatase: strong evidence
- wzc (b2060), protein-tyrosine kinase: strong evidence
- wza (b2062), lipoprotein required for capsular polysaccharide translocation through the outer membrane: strong evidence
- hicB (b1438), antitoxin of the HicA-HicB toxin-antitoxin system: strong evidence
- mepH (b1655), murein DD-endopeptidase MepH: weak evidence
- alaC (b2379), glutamate-pyruvate aminotransferase: weak evidence
- yebE (b1846), conserved inner membrane protein: strong evidence
- yebG (b1848), conserved protein regulated by LexA: weak evidence
- yebB (b1862), predicted protein: weak evidence
- yebC (b1864), conserved protein: weak evidence
- wzzE (b3785), Enterobacterial Common Antigen (ECA) polysaccharide chain length modulation protein: weak evidence
- dctA (b3528), C4 dicarboxylate / orotate:H+ symporter: strong evidence
- dctR (b3507), predicted DNA-binding transcriptional regulator: strong evidence
- b3756, 16S ribosomal RNA: weak evidence
- b3757, tRNA-Glu: weak evidence
- b3758, 23S ribosomal RNA: weak evidence
- b3759, 5S ribosomal RNA: weak evidence
- b2404, tRNA-Lys: weak evidence
- b2401, tRNA-Val: weak evidence
- b2403, tRNA-Val: weak evidence
- b2402, tRNA-Val: weak evidence
- b3978, tRNA-Gly: weak evidence
- b3979, tRNA-Thr: weak evidence
- b3970, 23S ribosomal RNA: strong evidence
- pitB (b2987), phosphate transporter: weak evidence
- b3976, tRNA-Thr: weak evidence
- b3977, tRNA-Tyr: weak evidence
- b2083, pseudo: strong evidence
- sraG, ncRNA: strong evidence
- rimP (b3170), ribosome maturation protein: strong evidence
- fnr (b1334), FNR: strong evidence
- b4704, ncRNA: weak evidence
- rimM (b2608), ribosome maturation protein: strong evidence
- rimK (b0852), ribosomal protein S6 modification protein: strong evidence
- ETS: weak evidence
- putP (b1015), proline:Na+ symporter: strong evidence
- putA (b1014), fused PutA transcriptional repressor / proline dehydrogenase / 1-pyrroline-5-carboxylate dehydrogenase: strong evidence
- b1986, tRNA-Asn: weak evidence
- b1989, tRNA-Asn: weak evidence
- frc (b2374), formyl-CoA transferase monomer: strong evidence
- tonB (b1252), TonB energy transducing system - TonB subunit: strong evidence
- frr (b0172), ribosome recycling factor: strong evidence
- znuC (b1858), Zn2+ ABC transporter - ATP binding subunit: strong evidence
- znuB (b1859), Zn2+ ABC transporter - membrane subunit: strong evidence
- slp (b3506), starvation lipoprotein: strong evidence
- gnd (b2029), Gnd: strong evidence
- hupB (b0440), transcriptional dual regulator HU-β, NS1 (HU-1): strong evidence
- prs (b1207), ribose-phosphate diphosphokinase: strong evidence
- hldD (b3619), ADP-L-glycero-D-mannoheptose 6-epimerase: strong evidence
- insD7 (ECOK12F020): weak evidence
- gpmA (b0755), 2,3-bisphosphoglycerate-dependent phosphoglycerate mutase monomer: strong evidence
- glnL (b3869), NtrB: strong evidence
- glnB (b2553), PII: strong evidence
- glnA (b3870), GlnA: strong evidence
- glnG (b3868), NtrC transcriptional dual regulator: strong evidence
- gadE (b3512), GadE DNA-binding transcriptional activator: strong evidence
- glnS (b0680), glutaminyl-tRNA synthetase: strong evidence
- glnQ (b0809), glutamine ABC transporter - ATP binding subunit: weak evidence
- cynX (b0341), cyanate transporter: strong evidence
- cynT (b0339), carbonic anhydrase monomer: strong evidence
- dadA (b1189), D-amino acid dehydrogenase: strong evidence
- cynS (b0340), cyanase monomer: strong evidence
- glxR (b0509), tartronate semialdehyde reductase 2: weak evidence
- dadX (b1190), alanine racemase 2: strong evidence
- glxK (b0514), glycerate kinase II: weak evidence
- gadC (b1492), glutamic acid:4-aminobutyrate antiporter: strong evidence
- gltB (b3212), glutamate synthase, large subunit: strong evidence
- cspC (b1823), stress protein, member of the CspA family: strong evidence
- epd (b2927), Epd: strong evidence
- cspA (b3556), CspA DNA-binding transcriptional activator: strong evidence
- amyA (b1927), α-amylase: weak evidence
- topA (b1274), DNA topoisomerase I: strong evidence
- fadJ (b2341), FadJ monomer: weak evidence
- rsmG (b3740), 16S rRNA m7G527 methyltransferase: strong evidence
- rsmH (b0082), 16S rRNA m4C1402 methyltransferase: strong evidence
- ychO (b1220), predicted invasin: weak evidence
- rnc (b2567), RNase III: strong evidence
- rnb (b1286), ribonuclease II: strong evidence
- gadF, ncRNA: strong evidence
- gadA (b3517), glutamate decarboxylase A subunit: strong evidence
- rne (b1084), RNase E: strong evidence
- rnd (b1804), RNase D: strong evidence
- gadX (b3516), GadX DNA-binding transcriptional dual regulator: strong evidence
- stpA (b2669), H-NS-like DNA-binding protein with RNA chaperone activity: strong evidence
- mioC (b3742), flavoprotein involved in biotin synthesis: strong evidence
- araB (b0063), L-ribulokinase monomer: strong evidence
- araC (b0064), AraC: strong evidence
- araA (b0062), L-arabinose isomerase monomer: strong evidence
- araF (b1901), arabinose ABC transporter - periplasmic binding protein: strong evidence
- araG (b1900), arabinose ABC transporter -  ATP binding subunit: strong evidence
- araD (b0061), L-ribulose 5-phosphate 4-epimerase monomer: strong evidence
- araE (b2841), arabinose:H+ symporter: strong evidence
- araJ (b0396), putative transport protein: strong evidence
- araH (b4460), arabinose ABC transporter - membrane subunit: strong evidence
- cedA (b1731), cell division modulator: weak evidence
- ygeA (b2840), predicted racemase: strong evidence
- fruK (b2168), 1-phosphofructokinase monomer: weak evidence
- cirA (b2155), outer membrane receptor involved in uptake of ferric dihyroxybenzoylserine: strong evidence
- fruB (b2169), fructose PTS permease - FruB subunit: weak evidence
- fruA (b2167), fructose PTS permease - FruA subunit: weak evidence
- rraB (b4255), ribonuclease E inhibitor protein B: strong evidence
- rraA (b3929), ribonuclease E inhibitor protein: strong evidence
- fhuD (b0152), iron (III) hydroxamate ABC transporter - periplasmic binding protein: weak evidence
- rffM (b3794), UDP-N-acetyl-D-mannosaminuronic acid transferase: weak evidence
- deaD (b3162), DeaD, DEAD-box RNA helicase: strong evidence
- ypfN (b4547), predicted protein: strong evidence
- opgG (b1048), periplasmic protein associated with synthesis of osmoregulated periplasmic glucans (OPGs): strong evidence
- fhuA (b0150), ferrichrome / phage / antibiotic outer membrane porin FhuA: weak evidence
- opgH (b1049), membrane glycosyltransferase; synthesis of osmoregulated periplasmic glucans (OPGs): strong evidence
- sixA (b2340), phosphohistidine phosphatase: strong evidence
- fhuB (b0153), iron (III) hydroxamate ABC transporter - membrane subunit: weak evidence
- adeD (b3665), cryptic adenine deaminase monomer: strong evidence
- hdeD (b3511), acid-resistance membrane protein: strong evidence
- hdeB (b3509), acid stress chaperone: strong evidence
- hdeA (b3510), acid-resistance protein, possible chaperone: strong evidence
- ribA (b1277), GTP cyclohydrolase II: strong evidence
- ribE (b0415), RibE: strong evidence
- ribD (b0414), fused diaminohydroxyphosphoribosylaminopyrimidine deaminase / 5-amino-6-(5-phosphoribosylamino)uracil reductase: strong evidence
- ribF (b0025), bifunctional riboflavin kinase / FMN adenylyltransferase: strong evidence
- bolA (b0435), BolA DNA-binding transcriptional dual regulator: strong evidence
- pheA (b2599), PheA: strong evidence
- corA (b3816), Ni2+ / Co2+ / Mg2+ transporter: weak evidence
- yqjA (b3095), membrane transport protein; required for proton-motive force (PMF) dependent drug efflux: strong evidence
- efeU (b4490), pseudo: strong evidence
- pheL (b2598), leader peptide of chorismate mutase-P-prephenate dehydratase: strong evidence
- pheP (b0576), phenylalanine:H+ symporter PheP: strong evidence
- ileS (b0026), isoleucyl-tRNA synthetase: strong evidence
- panD (b0131), PanD proenzyme, π protein: strong evidence
- dkgA (b3012), methylglyoxal reductase/isobutyraldehyde reductase/β-keto ester reductase/2,5-diketo-D-gluconate reductase: strong evidence
- relB (b1564), RelB Qin prophage; antitoxin of the RelE-RelB toxin-antitoxin system and DNA binding transcriptional repressor: strong evidence
- relA (b2784), GDP pyrophosphokinase/GTP pyrophosphokinase: strong evidence
- relE (b1563), Qin prophage; toxin of the RelE-RelB toxin-antitoxin system and cofactor to enhance the repressor activity of RelB: strong evidence
- loiP (b2936), outer membrane metallopeptidase: strong evidence
- hyaF (b0977), protein involved in nickel incorporation into hydrogenase 1 proteins: strong evidence
- pykF (b1676), pyruvate kinase I monomer: strong evidence
- pykA (b1854), pyruvate kinase II monomer: strong evidence
- b0670, tRNA-Gln: weak evidence
- flgI (b1080), flagellar P-ring protein FlgI: strong evidence
- b0672, tRNA-Leu: weak evidence
- gntR (b3438), GntR DNA-binding transcriptional repressor: strong evidence
- gdhA (b1761), GdhA: strong evidence
- bidA, dethiobiotin synthetase BidA: strong evidence
- mtr (b3161), tryptohan / indole:H+ symporter Mtr: strong evidence
- truB (b3166), tRNA pseudouridine 55 synthase: strong evidence
- marR (b1530), MarR transcriptional repressor: strong evidence
- dacC (b0839), penicillin-binding protein 6: weak evidence
- cyoA (b0432), cytochrome bo terminal oxidase subunit II: strong evidence
- cyoC (b0430), cytochrome bo terminal oxidase subunit III: strong evidence
- cyoB (b0431), cytochrome bo terminal oxidase subunit I: strong evidence
- cyoE (b0428), heme O synthase: strong evidence
- cyoD (b0429), cytochrome bo terminal oxidase subunit IV: strong evidence
- shiA (b1981), shikimate:H+ symporter: strong evidence
- b1665, tRNA-Val: strong evidence
- b1666, tRNA-Val: strong evidence
- rffG (b3788), dTDP-glucose 4,6-dehydratase 2: weak evidence
- rffD (b3787), UDP-N-acetyl-D-mannosamine dehydrogenase: weak evidence
- idnR (b4264), IdnR transcriptional regulator: weak evidence
- idnK (b4268), D-gluconate kinase, thermosensitive: strong evidence
- mltF (b2558), membrane-bound lytic murein transglycosylase F: weak evidence
- rffA (b3791), dTDP-4-dehydro-6-deoxy-D-glucose transaminase: weak evidence
- rhaT (b3907), rhamnose / lyxose:H+ symporter: strong evidence
- aspA (b4139), AspA: strong evidence
- rhaS (b3905), RhaS: strong evidence
- rhaR (b3906), RhaR transcriptional activator: strong evidence
- rhaD (b3902), rhamnulose-1-phosphate aldolase monomer: strong evidence
- rhaA (b3903), L-rhamnose isomerase: strong evidence
- rhaB (b3904), L-rhamnulose kinase: strong evidence
- icd (b1136), Icd: strong evidence
- b4009, 23S ribosomal RNA: weak evidence
- yjjZ (b4567), predicted protein: strong evidence
- dsdC (b2364), DsdC DNA-binding transcriptional dual regulator: weak evidence
- dtpA (b1634), tripeptide / dipeptide:H+ symporter DtpA: strong evidence
- dsdA (b2366), D-serine ammonia-lyase: strong evidence
- pldA (b3821), outer membrane phospholipase A: weak evidence
- dsdX (b2365), D-serine transporter: strong evidence
- yhjR (b3535), conserved protein: strong evidence
- lrp (b0889), Lrp transcriptional dual regulator: strong evidence
- glmU (b3730), GlmU: strong evidence
- glmS (b3729), GlmS: strong evidence
- pstB (b3725), phosphate ABC transporter - ATP binding subunit: strong evidence
- moeA (b0827), molybdopterin molybdenumtransferase: strong evidence
- evgS (b2370), EvgS sensory histidine kinase: strong evidence
- cyaA (b3806), adenylate cyclase: strong evidence
- hscB (b2527), co-chaperone for [Fe-S] cluster biosynthesis: strong evidence
- hscA (b2526), chaperone for [Fe-S] cluster biosynthesis: strong evidence
- acpP (b1094), apo-[acyl carrier protein]: strong evidence
- acpS (b2563), AcpS: strong evidence
- melR (b4118), MelR DNA-binding transcriptional dual regulator: strong evidence
- melB (b4120), melibiose:H+/Na+/Li+ symporter: strong evidence
- melA (b4119), α-galactosidase monomer: strong evidence
- cysM (b2421), CysM: strong evidence
- cysN (b2751), sulfate adenylyltransferase, CysN subunit: strong evidence
- cysI (b2763), sulfite reductase, hemoprotein subunit: strong evidence
- cysH (b2762), CysH: strong evidence
- cysK (b2414), O-acetylserine sulfhydrylase A: strong evidence
- cysJ (b2764), sulfite reductase, flavoprotein subunit: strong evidence
- cysD (b2752), sulfate adenylyltransferase, CysD subunit: strong evidence
- cysG (b3368), CysG: strong evidence
- cysA (b2422), sulfate / thiosulfate ABC transporter - ATP binding subunit: strong evidence
- cysC (b2750), CysC: strong evidence
- cysB (b1275), CysB: weak evidence
- ymbA (b0952), conserved protein: strong evidence
- uxuR (b4324), UxuR DNA-binding transcriptional repressor: weak evidence
- cysU (b2424), sulfate / thiosulfate ABC transporter - membrane subunit: strong evidence
- cysT, tRNAcysT: weak evidence
- cysW (b2423), sulfate / thiosulfate ABC transporter - membrane subunit: strong evidence
- cysP (b2425), sulfate / thiosulfate ABC transporter - periplasmic binding protein CysP: strong evidence
- b3171, tRNA-Met: strong evidence
- b3174, tRNA-Leu: strong evidence
- def (b3287), peptide deformylase: strong evidence
- thrL (b0001), thr operon leader peptide: strong evidence
- preA (b2147), NADH-dependent dihydropyrimidine dehydrogenase subunit: strong evidence
- thrC (b0004), threonine synthase: strong evidence
- thrA (b0002), ThrA: strong evidence
- livG (b3455), branched chain amino acid transporter - ATP binding subunit: strong evidence
- livF (b3454), branched chain amino acid ABC transporter - ATP binding subunit: strong evidence
- preT (b2146), NADH-dependent dihydropyrimidine dehydrogenase subunit: strong evidence
- livM (b3456), branched chain amino acid transporter - membrane subunit: strong evidence
- ppiD (b0441), periplasmic folding chaperone: strong evidence
- livK (b3458), leucine ABC transporter - periplasmic binding protein: strong evidence
- livJ (b3460), branched chain amino acid ABC transporter - periplasmic binding protein: strong evidence
- ppiA (b3363), peptidyl-prolyl cis-trans isomerase A (rotamase A): strong evidence
- livH (b3457), branched chain amino acid transporter - membrane subunit: strong evidence
- nfeF, NADPH-dependent Fe(3(+))-chelate reductase: weak evidence
- yifL (b4558), predicted lipoprotein: strong evidence
- umpG (b2744), broad specificity 5'(3')-nucleotidase and polyphosphatase: strong evidence
- xerC (b3811), site-specific tyrosine recombinase: strong evidence
- umpH (b0675), UMP phosphatase: strong evidence
- xerD (b2894), site-specific recombinase: strong evidence
- ygfB (b2909), predicted protein: strong evidence
- ygfA (b2912), 5-formyltetrahydrofolate cyclo-ligase: strong evidence
- mdtU, protein MdtU: strong evidence
- yihI (b3866), GAP-like protein that activates GTPase activity of Der: strong evidence
- b3796, tRNA-Arg: strong evidence
- b3797, tRNA-His: strong evidence
- mdtF (b3514), MdtEF-TolC multidrug efflux transport system - permease subunit: strong evidence
- mdtE (b3513), MdtEF-TolC multidrug efflux transport system - membrane fusion protein: strong evidence
- yihV (b3883), 6-deoxy-6-sulfofructose kinase: strong evidence
- mdtJ (b1600), spermidine efflux transporter - MdtJ subunit: strong evidence
- yihT (b3881), 6-deoxy-6-sulfofructose-1-phosphate aldolase: strong evidence
- yihU (b3882), 3-sulfolactaldehyde reductase: strong evidence
- yihS (b3880), sulfoquinovose isomerase: strong evidence
- b3798, tRNA-Leu: strong evidence
- b3799, tRNA-Pro: strong evidence
- leuB (b0073), LeuB: strong evidence
- wecD (b3790), dTDP-4-amino-4,6-dideoxy-D-galactose acyltransferase: weak evidence
- wecF (b4481), TDP-N-acetylfucosamine:lipid II N-acetylfucosaminyltransferase: weak evidence
- flu (b2000), CP4-44 prophage; antigen 43 (Ag43) phase-variable biofilm formation autotransporter: strong evidence
- wecB (b3786), UDP-N-acetylglucosamine 2-epimerase: weak evidence
- can (b0126), carbonic anhydrase 2 monomer: strong evidence
- purR (b1658), PurR: strong evidence
- purT (b1849), phosphoribosylglycinamide formyltransferase 2: weak evidence
- dxs (b0420), Dxs: weak evidence
- leuD (b0071), LeuD: strong evidence
- purC (b2476), PurC: strong evidence
- trxC (b2582), reduced thioredoxin 2: strong evidence
- purA (b4177), PurA: strong evidence
- trxA (b3781), thioredoxin 1: strong evidence
- purF (b2312), PurF: strong evidence
- purE (b0523), PurE: strong evidence
- purD (b4005), phosphoribosylamine-glycine ligase: strong evidence
- purK (b0522), N5-carboxyaminoimidazole ribonucleotide synthetase monomer: strong evidence
- osmE (b1739), osmotically inducible protein OsmE: strong evidence
- purH (b4006), AICAR transformylase/IMP cyclohydrolase: strong evidence
- purN (b2500), phosphoribosylglycinamide formyltransferase 1: strong evidence
- purM (b2499), PurM: strong evidence
- purL (b2557), phosphoribosylformylglycinamide synthetase: strong evidence
- chiX (b4585), MicM: strong evidence
- nemA (b1650), N-ethylmaleimide reductase, FMN-linked: strong evidence
- fucA (b2800), L-fuculose-phosphate aldolase: weak evidence
- fucO (b2799), L-1,2-propanediol oxidoreductase: strong evidence
- fucK (b2803), L-fuculokinase: weak evidence
- fucI (b2802), L-fucose isomerase: weak evidence
- bioD1 (b0778), dethiobiotin synthetase: weak evidence
- fucU (b2804), L-fucose mutarotase: strong evidence
- fucR (b2805), FucR transcriptional activator: weak evidence
- fucP (b2801), fucose:H+ symporter: weak evidence
- fpr (b3924), flavodoxin NADP+ reductase: weak evidence
- feoB (b3409), Fe2+ transporter FeoB: weak evidence
- feoC (b3410), predicted DNA-binding transcriptional regulator: weak evidence
- chiA (b3338), endochitinase: strong evidence
- cpdB (b4213), 2'3' cyclic nucleotide phosphodiesterase/3' nucleotidase: strong evidence
- groL (b4143), GroEL chaperonin: strong evidence
- spoT (b3650), guanosine 3'-diphosphate 5'-triphosphate 3'-diphosphatase/GDP diphosphokinase/guanosine-3',5'-bis(diphosphate) 3'-diphosphatase: strong evidence
- sucA (b0726), subunit of E1(0) component of 2-oxoglutarate dehydrogenase: strong evidence
- sucC (b0728), succinyl-CoA synthetase, β subunit: strong evidence
- sucB (b0727), SucB: strong evidence
- sucD (b0729), succinyl-CoA synthetase, α subunit: strong evidence
- groS (b4142), GroES cochaperonin: strong evidence
- bioB (b0775), biotin synthase monomer: weak evidence
- torA (b0997), trimethylamine N-oxide reductase, catalytic subunit: strong evidence
- torC (b0996), TorC trimethylamine N-oxide reductase, cytochrome c-type subunit: strong evidence
- pncB (b0931), nicotinate phosphoribosyltransferase: strong evidence
- yfaE (b2236), 2Fe-2S cluster-containing protein involved in diferric-tyrosyl radical cofactor maintenance: strong evidence
- torR (b0995), TorR: strong evidence
- uvrD (b3813), DNA helicase II: strong evidence
- uvrC (b1913), excinuclease ABC, subunit C; repair of UV damage to DNA: strong evidence
- uvrB (b0779), DNA repair; excision nuclease subunit B: strong evidence
- uvrA (b4058), excision nuclease subunit A: strong evidence
- cutA (b4137), copper binding protein CutA: strong evidence
- ibsD (b4664), predicted toxic peptide IbsD: strong evidence
- ulaE (b4197), L-xylulose 5-phosphate 3-epimerase: strong evidence
- ulaF (b4198), L-ribulose 5-phosphate 4-epimerase: strong evidence
- ulaA (b4193), L-ascorbate PTS permease - UlaA subunit: strong evidence
- ulaB (b4194), L-ascorbate PTS permease - UlaB subunit: strong evidence
- ibsC (b4665), toxic peptide IbsC: strong evidence
- b1231, tRNA-Tyr: strong evidence
- b1230, tRNA-Tyr: strong evidence
- ssb (b4059), ssDNA-binding protein: strong evidence
- ycaR (b0917), conserved protein: strong evidence
- mntP (b1821), manganese export protein: strong evidence
- lexA (b4043), LexA: strong evidence
- cobT (b1991), CobT: strong evidence
- cobU (b1993), CobU: strong evidence
- cobS (b1992), cobalamin 5'-phosphate synthase: strong evidence
- b2967, tRNA-Phe: weak evidence
- cytR (b3934), CytR: strong evidence
- ilvX (b4669), small protein: strong evidence
- nupC (b2393), nucleoside:H+ symporter NupC: strong evidence
- nrdA (b2234), ribonucleoside diphosphate reductase 1, α subunit: strong evidence
- b4441, ncRNA: strong evidence
- nupG (b2964), nucleoside:H+ symporter NupG: strong evidence
- nrdE (b2675), NrdE: strong evidence
- nrdF (b2676), NrdF: strong evidence
- nrdG (b4237), NrdG: strong evidence
- nrdH (b2673), glutaredoxin-like protein: strong evidence
- nrdI (b2674), flavodoxin involved in dimanganese-tyrosyl radical cofactor maintenance for ribonucleotide reductase: strong evidence
- rbfA (b3167), 30S ribosome binding factor: strong evidence
- nrdR (b0413), NrdR: strong evidence
- yeaR (b1797), conserved protein: strong evidence
- argR (b3237), ArgR: strong evidence
- argS (b1876), arginyl-tRNA synthetase: strong evidence
- argH (b3960), argininosuccinate lyase: strong evidence
- argI (b4254), ArgI: strong evidence
- argO (b2923), arginine export protein: strong evidence
- carB (b0033), carbamoyl phosphate synthetase, β chain: strong evidence
- argA (b2818), ArgA: weak evidence
- argB (b3959), acetylglutamate kinase monomer: strong evidence
- carA (b0032), carbamoyl phosphate synthetase, α chain: strong evidence
- argD (b3359), ArgD: strong evidence
- argE (b3957), ArgE: strong evidence
- argF (b0273), ArgF: strong evidence
- argG (b3172), ArgG: weak evidence
- htrE (b0139), putative outer membrane usher protein: strong evidence
- b3545, tRNA-Pro: weak evidence
- tyrP (b1907), tyrosine:H+ symporter TyrP: strong evidence
- coaD (b3634), pantetheine-phosphate adenylyltransferase monomer: strong evidence
- hybG (b2990), hydrogenase 2 accessory protein: strong evidence
- degQ (b3234), serine endoprotease, periplasmic: strong evidence
- hybE (b2992), hydrogenase 2-specific chaperone: strong evidence
- hybD (b2993), predicted maturation peptidase for hydrogenase 2: strong evidence
- hybC (b2994), hydrogenase 2, large subunit: strong evidence
- hybB (b2995), predicted hydrogenase 2 cytochrome b type component: strong evidence
- hybA (b2996), hydrogenase 2 4Fe-4S ferredoxin-type component: strong evidence
- hybO (b2997), hydrogenase 2, small subunit: strong evidence
- accD (b2316), acetyl-CoA carboxyltransferase, β subunit: strong evidence
- fmt (b3288), 10-formyltetrahydrofolate:L-methionyl-tRNAfMet N-formyltransferase: strong evidence
- accA (b0185), acetyl-CoA carboxyltransferase, α subunit: strong evidence

Regulon: rpoD regulon
Regulator gene: b3067, RNA polymerase sigma factor RpoD
